Possible Homo sapiens genes, matched automatically to the figure's text: MAX, BAX, MYC, BCL2, CDK9, CDK1

Caption: MB0 interacts directly with TFIIF, a general transcription factor that tightly associates with Pol II, enabling transcriptional elongation and accelerated tumor growth. TF2F2 binds to RMP to further inhibit the expression of pro-apoptotic gene (BAX) and promote the expression of cell cycle-related genes (Cdk1 and Cyclin B1) to promote malignant tumorigenesis. Arrows indicate promotion and vertical bars indicate inhibition.
Paper: Integrating microRNA expression, miRNA-mRNA regulation network and signal pathway: a novel strategy for lung cancer biomarker discovery. Renqing Nie, et al. PeerJ. 2021;9:e12369. PMC8552790, F9
Pathway figure: Schematic diagram of GTF2F2 related functions
